SMURF2 (SMAD specific E3 ubiquitin protein ligase 2)
Homo sapiens, TRRUST v2

Content: regulatory links found by sentence-based text mining and checked by hand

Repressed targets (1):
- KLF5 (KLF transcription factor 5): PMID 21953463
